Organism: Corynebacterium glutamicum ATCC 13032
Source: CoryneRegNet 7

Activated targets (1):
- cg0701: predicted

Regulon: cg0702 regulon
